Relations of Homo sapiens WNT10A in Comparative Toxicogenomics Database, through Pathway Commons
Gene-to-gene relations here were derived automatically, often by joining two papers through a shared chemical. They need not mean that one gene acts on the other.

WNT10A has its expression controlled by TGFB1 [PMID 30165855].
WNT10A is affected by 17beta-estradiol [PMID 30165855, 31614463]; 2-palmitoylglycerol [PMID 37199045]; Arsenic [PMID 18414638]; FR900359 [PMID 37730182]; N(alpha)-methyl-L-tryptophan [PMID 31054353]; Nor-9-carboxy-delta9-THC [PMID 30521419]; Resveratrol [PMID 23224687, 23557933]; all-trans-retinoic acid [PMID 23724009]; amosite asbestos [PMID 29626692]; benzo[a]pyrene [PMID 27901495]; benzo[e]pyrene [PMID 30157460]; bisphenol A [PMID 25181051, 31129395, 31601247, 36232920]; butanal [PMID 26079696]; cadmium dichloride [PMID 20478370, 26472689]; crocidolite asbestos [PMID 29626692]; deguelin [PMID 19861542]; diazinon [PMID 22964155]; ethyl methanesulfonate [PMID 23649840]; formaldehyde [PMID 23649840]; fulvestrant [PMID 31601247]; hydroquinone O-beta-D-glucopyranoside [PMID 17103032]; kojic acid [PMID 16595896]; methapyrilene [PMID 30157460]; methyl methanesulfonate [PMID 23649840]; niclosamide [PMID 36318118].
WNT10A is affected by tebuconazole [PMID 30458266]; valproic acid [PMID 23179753, 27188386].